Automatic matches of the figure's words to Caenorhabditis elegans gene names (unchecked): hrde-1, nrde-2, nrde-1, nrde-4, wago-1, snpc-4, prde-1, tofu-4, tofu-5, prg-1, parn-1, henn-1, csr-1

Caption: Biogenesis and function of the PRG-1/21U-RNA pathway and its antagonistic signals. (A) In the C. elegans germline, the USTC complex, with SNPC-4, PRDE-1 and TOFU-4/5, recognize the upstream motif and promote 21U-RNA transcription by RNA PolII. 21U-RNAs are exported to the cytoplasm for further processing. 5′ processing may be undertaken by the PETISCO complex, whereas PARN trims the 3′ ends of 21U-RNAs. 21U-RNAs subsequently associate with PRG-1 and are 2′-O-methylated at the 3′ end by HENN-1. PRG-1 scans the germline transcriptome and stimulates 22G-RNA production, by RdRPs and mutator factors, from foreign transcripts. Then, 22G-RNAs bind to cytoplasmic WAGOs, leading to PTGS of targets or to HRDE-1, which promotes TGS. Accessory NRDE factors are required for HMT recruitment and deposition of repressive chromatin marks. Moreover, NRDE factors may directly impair the activity of RNA PolII. (B) CSR-1 and PATCs inhibit repressive PRG-1 signals. The regulatory outcome of a germline-expressed gene will depend on the balance between associated CSR-1/22G-RNAs and PRG-1/21U-RNAs. Germline genes are strongly recognized by CSR-1 and have PATCs throughout their sequence, thereby inhibiting PRG-1 targeting. In contrast, non-self sequences tend to lack the PATC signature and will not be strongly targeted by CSR-1. In this case, stronger PRG-1 targeting will flag these transcripts for degradation. HMT, Histone methyltransferases; PolII, RNA Polymerase II; PTGS, post-transcriptional gene silencing; RdRP, RNA-dependent RNA Polymerase; RNAa, RNA-induced epigenetic gene activation; RNAe, RNA-induced epigenetic silencing; TGS, transcriptional gene silencing.
Paper: Function and Evolution of Nematode RNAi Pathways. Miguel Vasconcelos Almeida, et al. Noncoding RNA. 2019 Mar;5(1):8. PMC6468775, F2
Pathway figure: Biogenesis and function of the PRG-1/21U-RNA pathway and its antagonistic signals
